Tetrahydrofolate interconversion in Acinetobacter radioresistens

Class: One-carbon metabolism

Member: Serine hydroxymethyltransferase, gene glyA, UniProt O85718, EC 2.1.2.1
  (6R)-5,10-methylene-5,6,7,8-tetrahydrofolate + glycine + H2O = (6S)-5,6,7,8-tetrahydrofolate + L-serine [RHEA:15481]
  Cofactors: pyridoxal 5'-phosphate
  Location: Cytoplasm
  Evidence for the pathway: by sequence model
